Compound: (3R)-3-Methyl-L-arginine
KEGG compound C22904

## Properties
* Formula: C7H16N4O2
* Exact mass: 188.1273
* Mol weight: 188.23

## Reactions
* L-Aspartate + (3R)-5-Guanidino-3-methyl-2-oxopentanoate <=> Oxaloacetate + (3R)-3-Methyl-L-arginine (R13306, EC 2.6.1.126)

## Cross-references
* PubChem: 497620255
